# Signaling by Syndecan
Organism: Homo sapiens
Source: CellPhoneDB v5

Ligand -> receptor pairs (+ joins subunits):
- SDC1 -> ADGRA2 (ligand-receptor)
- SDC2 -> ADGRA2 (ligand-receptor)

Ligand-side genes: SDC1 (Syndecan-1); SDC2 (Syndecan-2)
Receptor genes: ADGRA2 (Adhesion G protein-coupled receptor A2)